MNXR166621: malate dehydrogenase (quinone)

Reaction: a menaquinone + (S)-malate = a menaquinol + oxaloacetate
Not balanced or not checked.
EC numbers: 1.1.5.4 (malate dehydrogenase (quinone))

The same reaction in each source database:
- Rhea 30095: a menaquinone + (S)-malate = a menaquinol + oxaloacetate
